MNXR107569: (R,R)-tartrate epimerase

Reaction: (2R,3S)-tartrate (MNXM1031) = (2R,3R)-tartrate (MNXM737997)
Mass and charge balanced.
Compounds:
- (2R,3S)-tartrate (MNXM1031; chebi:30928), C4H4O6, charge -2, SMILES O=C([O-])[C@@H](O)[C@@H](O)C(=O)[O-]
- (2R,3R)-tartrate (MNXM737997; chebi:30924), C4H4O6, charge -2, SMILES O=C([O-])[C@H](O)[C@@H](O)C(=O)[O-]
EC numbers: 5.1.2.5 (tartrate epimerase)

The same reaction in each source database:
- KEGG R02546 ((R,R)-tartrate epimerase): (R,R)-Tartaric acid <=> meso-Tartaric acid
- MetaCyc TARTRATE-EPIMERASE-RXN: L-tartrate = meso-tartrate
- Rhea 22212: (2R,3R)-tartrate = (2R,3S)-tartrate
- ModelSEED rxn01848 ((R,R)-Tartrate epimerase; R02546; tartaric racemase; tartrate epimerase): Tartrate = meso-Tartrate
